L-lysyl(36)-[histone H3] + S-adenosyl-L-methionine = N(6)-methyl-L-lysyl(36)-[histone H3] + S-adenosyl-L-homocysteine + H(+)
Rhea reaction RHEA:60312

Left side:
- L-lysyl(36)-[histone H3]: GENERIC:9785; reactive part L-lysine residue (CHEBI:29969, position 36)
- S-adenosyl-L-methionine [S-adenosyl-L-methionine zwitterion]: CHEBI:59789; formula C15H23N6O5S, charge 1; SMILES C[S+](CC[C@H]([NH3+])C(=O)[O-])C[C@H]1O[C@@H](n2cnc3c(N)ncnc32)[C@H](O)[C@@H]1O
Right side:
- N(6)-methyl-L-lysyl(36)-[histone H3]: GENERIC:9786; reactive part N(6)-methyl-L-lysine residue (CHEBI:61929, position 36)
- S-adenosyl-L-homocysteine [S-adenosyl-L-homocysteine zwitterion]: CHEBI:57856; formula C14H20N6O5S, charge 0; SMILES Nc1ncnc2c1ncn2[C@@H]1O[C@H](CSCC[C@H]([NH3+])C(=O)[O-])[C@@H](O)[C@H]1O
- H(+) [hydron]: CHEBI:15378; formula H, charge 1; SMILES [H+]
Reaction SMILES (left to right): *N[C@@H](CCCC[NH3+])C(*)=O.C[S+](CC[C@H]([NH3+])C(=O)[O-])C[C@H]1O[C@@H](N2C=NC3=C2N=CN=C3N)[C@H](O)[C@@H]1O>>*N[C@@H](CCCC[NH2+]C)C(*)=O.NC1=NC=NC2=C1N=CN2[C@@H]1O[C@H](CSCC[C@H]([NH3+])C(=O)[O-])[C@@H](O)[C@H]1O.[H+]
Status: approved, chemically balanced.
Gene Ontology function: GO:0042054 histone methyltransferase activity
Cross-references: MetaCyc RXN-20601
Comment: RHEA:60312 part of RHEA:60308 RHEA:60312 part of RHEA:60324
Specific form of: L-lysyl-[histone] + S-adenosyl-L-methionine = N(6)-methyl-L-lysyl-[histone] + S-adenosyl-L-homocysteine + H(+) (RHEA:10024)

Enzymes curated in Swiss-Prot (2 proteins, 2 organisms):
- Homo sapiens (Human): NSD2, Histone-lysine N-methyltransferase NSD2 (O96028; experimental; PMID:19808676, PMID:22099308)
- Mus musculus (Mouse): Nsd2, Histone-lysine N-methyltransferase NSD2 (Q8BVE8; experimental; PMID:19483677)

Literature: PMID:21187428, PMID:22099308, PMID:21196496, PMID:22266761
